limonene 1,2-monooxygenase
Rhea reaction RHEA:26085

Enzyme classification: EC 1.14.13.107, limonene 1,2-monooxygenase
Equation: (4S)-limonene + NADPH + O2 + H(+) = limonene 1,2-epoxide + NADP(+) + H2O
Participants:
- (4S)-limonene: CHEBI:15383; formula C10H16, charge 0; SMILES C=C(C)[C@@H]1CC=C(C)CC1
- NADPH [NADPH(4−)]: CHEBI:57783; formula C21H26N7O17P3, charge -4; SMILES NC(=O)C1=CN([C@@H]2O[C@H](COP(=O)([O-])OP(=O)([O-])OC[C@H]3O[C@@H](n4cnc5c(N)ncnc54)[C@H](OP(=O)([O-])[O-])[C@@H]3O)[C@@H](O)[C@H]2O)C=CC1
- O2 [dioxygen]: CHEBI:15379; formula O2, charge 0; SMILES O=O
- H(+) [hydron]: CHEBI:15378; formula H, charge 1; SMILES [H+]
- limonene 1,2-epoxide: CHEBI:16431; formula C10H16O, charge 0; SMILES C=C(C)C1CCC2(C)OC2C1
- NADP(+) [NADP(3−)]: CHEBI:58349; formula C21H25N7O17P3, charge -3; SMILES NC(=O)c1ccc[n+]([C@@H]2O[C@H](COP(=O)([O-])OP(=O)([O-])OC[C@H]3O[C@@H](n4cnc5c(N)ncnc54)[C@H](OP(=O)([O-])[O-])[C@@H]3O)[C@@H](O)[C@H]2O)c1
- H2O [water]: CHEBI:15377; formula H2O, charge 0; SMILES O
Reaction SMILES (left to right): [H][C@@]1(C(=C)C)CC=C(C)CC1.NC(=O)C1=CN([C@@H]2O[C@H](COP(=O)([O-])OP(=O)([O-])OC[C@H]3O[C@@H](N4C=NC5=C4N=CN=C5N)[C@H](OP(=O)([O-])[O-])[C@@H]3O)[C@@H](O)[C@H]2O)C=CC1.O=O.[H+]>>C=C(C)C1CCC2(C)OC2C1.NC(=O)C1=CC=C[N+]([C@@H]2O[C@H](COP(=O)([O-])OP(=O)([O-])OC[C@H]3O[C@@H](N4C=NC5=C4N=CN=C5N)[C@H](OP(=O)([O-])[O-])[C@@H]3O)[C@@H](O)[C@H]2O)=C1.[H]O[H]
Status: approved, chemically balanced.
Gene Ontology function: GO:0052601 limonene 1,2-monooxygenase [NAD(P)H) activity
Cross-references: MetaCyc RXN-9409; KEGG R09389

Enzymes curated in Swiss-Prot (1 proteins, 1 organisms):
- Rhodococcus erythropolis (Arthrobacter picolinophilus): limB, Limonene 1,2-monooxygenase (Q9EUT9)

Literature: PMID:10224006
